Ascorbate and aldarate metabolism in Nitrosomonas europaea
Subsystem of Canto-Encalada2022-FBA of simultaneous degradation of ammonia and pollutants (BioModels BIOMD0000001061), a genome-scale metabolic model of Nitrosomonas europaea. It holds 1 reaction and 1 gene.
The model assigns no subsystems; reactions are grouped by the KEGG pathway of their KEGG reaction, so a group may be only a fragment of its pathway.

1. UDPglucose 6-dehydrogenase, EC 1.1.1.22
   H2O + 2 NAD+ + UDPglucose → 3 H+ + 2 NADH + UDP-D-glucuronate  (cytosol)
   Genes: ALW85_RS07015